References for The Bacterial Envelope Biogenesis (BEB) Family (TC 9.B.357)
============================================================

Mychack, A., R.N. Amrutha, C. Chung, K. Cardenas Arevalo, M. Reddy, and A. Janakiraman. (2019). A synergistic role for two predicted inner membrane proteins of Escherichia coli in cell envelope integrity. Mol. Microbiol. 111: 317-337.